MNXR180117: RXN-9643

Reaction: UDP (MNXM1102128) + Lotaustralin (MNXM727347) = UDP-alpha-D-glucose (MNXM1364019) + 2-hydroxy-2-methylbutyronitrile (MNXM480250)
Not balanced or not checked.
Compounds:
- UDP (MNXM1102128; chebi:58223), C9H11N2O12P2, charge -3, SMILES O=C1C=CN([C@@H]2O[C@H](COP(=O)([O-])OP(=O)([O-])[O-])[C@@H](O)[C@H]2O)C(=O)N1
- Lotaustralin (MNXM727347; chebi:6542), C11H19NO6, charge 0, SMILES CC[C@](C)(C#N)O[C@@H]1O[C@H](CO)[C@@H](O)[C@H](O)[C@H]1O
- UDP-alpha-D-glucose (MNXM1364019; chebi:58885), C15H22N2O17P2, charge -2, SMILES O=C1C=CN([C@@H]2O[C@H](COP(=O)([O-])OP(=O)([O-])O[C@H]3O[C@H](CO)[C@@H](O)[C@H](O)[C@H]3O)[C@@H](O)[C@H]2O)C(=O)N1
- 2-hydroxy-2-methylbutyronitrile (MNXM480250; seedM:cpd28728)
EC numbers: 2.4.1.63 (linamarin synthase)

The same reaction in each source database:
- ModelSEED rxn32197 (RXN-9643; rxn1397_m): UDP-glucose + 2-hydroxy-2-methylbutyronitrile = UDP + Lotaustralin
